SIKE1 (Homo sapiens): relations recorded in PhosphoSitePlus

SIKE1 has its phosphorylation controlled by TBK1 [PMID 23649622, 23911959, 24719451, 25159151, 27251275].